Compound: PM-toxin B
KEGG compound C16785

## Properties
Formula: C33H62O8
Exact mass: 586.4445
Mol weight: 586.84

## Cross-references
CAS: 87879-56-9
PubChem: 96023309
ChEBI: 80725
KNApSAcK: C00000567
NIKKAJI: J1.462.783I
